Automatic matches of the figure's words to Homo sapiens gene names (unchecked): C6, C7, C9

Caption: Complement system. The complement system can be activated through 3 different pathways: the classical pathway (CP), the lectin pathway (LP), and the alternative pathway (AP). The CP is activated by antigen‐antibody complexes binding to C1q, and the LP is activated by binding of mannose‐residues on pathogens to mannose binding lectin (MBL). Activation of either the CP or the LP cleaves C4, which leads to downstream activation of C3. The AP is continuously activated due to spontaneous C3 hydrolysis, although only on low levels due to deactivation by complement regulators. However, when activated by external stimuli such as pathogens or surface molecules, AP activation is stabilized by factor properdin (P), which leads to downstream activation of C3. All 3 activation pathways signal through C3, which is cleaved into C3a and C3b. C3b splits C5 into C5a and C5b, and subsequent generation of the membrane attack complex (MAC) C5b‐9. The MAC is the end result of complement activation, forming a pore in the cell membrane which induces cell lysis. Split products C3a and C5a are anaphylatoxins, which further stimulate the inflammatory response
Paper: Brain death‐induced lung injury is complement dependent, with a primary role for the classical/lectin pathway. Judith E. van Zanden, et al. Am J Transplant. 2021 Mar;21(3):993-1002. PMC7984080, F1
Pathway figure: Brain death‐induced lung injury is complement dependent, with a primary role for the classical/lectin pathway
